Type: phenotype
Organism: Homo sapiens

Curated causal relations that act on it:
EEF1A1 (Elongation factor 1-alpha 1) up-regulates [this phenotype] (indirect).
  Evidence (PMID 23699257; Homo sapiens): During protein synthesis, eEF1A binds to and delivers aminoacylated tRNAs (aa-tRNAs) to the elongating ribosome (Fig. 1). GTP bound to eEF1A is hydrolyzed upon codon-anticodon match between an aa-tRNA in the A site of the ribosome and mRNA bound to the ribosome.

EEF1A1P5 (Putative elongation factor 1-alpha-like 3) up-regulates [this phenotype] (indirect).
  Evidence (PMID 23699257; Homo sapiens): During protein synthesis, eEF1A binds to and delivers aminoacylated tRNAs (aa-tRNAs) to the elongating ribosome (Fig. 1). GTP bound to eEF1A is hydrolyzed upon codon-anticodon match between an aa-tRNA in the A site of the ribosome and mRNA bound to the ribosome.

EEF1A2 (Elongation factor 1-alpha 2) up-regulates [this phenotype] (indirect).
  Evidence (PMID 23699257; Homo sapiens): During protein synthesis, eEF1A binds to and delivers aminoacylated tRNAs (aa-tRNAs) to the elongating ribosome (Fig. 1). GTP bound to eEF1A is hydrolyzed upon codon-anticodon match between an aa-tRNA in the A site of the ribosome and mRNA bound to the ribosome.

EEF2 (Elongation factor 2) up-regulates [this phenotype] (indirect).
  Evidence (PMID 14709557; Homo sapiens): In mammalian cells, peptide chain elongation requires two main elongation factors, eEF1A and eEF2.

Regulated entity: Translational_elongation
Identifier: SIGNOR-PH210